MNXR118368: 2'-hydroxy 3,6,7,4'-tetramethylquercetagetin 2'-O-methyltransferases

Reaction: S-adenosyl-L-homocysteine (MNXM1102167) + 3,6,7,2',4'-pentamethylquercetagetin (MNXM114447) + H(+) (MNXM1) = 2'-hydroxy 3,6,7,4'-tetramethylquercetagetin (MNXM114341) + S-adenosyl-L-methionine (MNXM1363767)
Mass and charge balanced.
Compounds:
- S-adenosyl-L-homocysteine (MNXM1102167; chebi:57856), C14H20N6O5S, charge 0, SMILES NC1=NC=NC2=C1N=CN2[C@@H]1O[C@H](CSCC[C@H]([NH3+])C(=O)[O-])[C@@H](O)[C@H]1O
- 3,6,7,2',4'-pentamethylquercetagetin (MNXM114447; metacycM:CPD-14888), C20H20O9, charge 0, SMILES COC1=CC=C(C2=C(OC)C(=O)C3=C(O)C(OC)=C(OC)C=C3O2)C(OC)=C1O
- H(+) (MNXM1; mnx:PROTON), H, charge 1, SMILES [H+]
- 2'-hydroxy 3,6,7,4'-tetramethylquercetagetin (MNXM114341; metacycM:CPD-14861), C19H18O9, charge 0, SMILES COC1=CC=C(C2=C(OC)C(=O)C3=C(O)C(OC)=C(OC)C=C3O2)C(O)=C1O
- S-adenosyl-L-methionine (MNXM1363767; chebi:59789), C15H23N6O5S, charge 1, SMILES C[S+](CC[C@H]([NH3+])C(=O)[O-])C[C@H]1O[C@@H](N2C=NC3=C2N=CN=C3N)[C@H](O)[C@@H]1O
EC numbers: 2.1.1

The same reaction in each source database:
- MetaCyc RXN-13877 (2'-hydroxy 3,6,7,4'-tetramethylquercetagetin 2'-O-methyltransferases): S-adenosyl-L-methionine + 2'-hydroxy 3,6,7,4'-tetramethylquercetagetin => 3,6,7,2',4'-pentamethylquercetagetin + S-adenosyl-L-homocysteine + H+
- ModelSEED rxn45285 (2'-hydroxy 3,6,7,4'-tetramethylquercetagetin 2'-O-methyltransferases): S-Adenosyl-L-methionine + 2'-hydroxy 3,6,7,4'-tetramethylquercetagetin = S-Adenosyl-homocysteine + H+ + 3,6,7,2',4'-pentamethylquercetagetin
